Dephosphorylated mitogen-activated protein kinase KSS1 (Mitogen-activated protein kinase KSS1, KSS1, UniProt P14681)

Organism: Saccharomyces cerevisiae S288C
EC: 2.7.11.24

Function
Together with closely related FUS3, KSS1 is the final kinase in the signal transduction cascade regulating activation/repression of the mating and filamentation pathways, induced by pheromone and nitrogen/carbon limitation, respectively. Phosphorylated KSS1 activates both pathways, whereas activated FUS3 activates the mating but suppresses the filamentation pathway. KSS1 activity is down-regulated by FUS3 during pheromone induction to prevent inappropriate activation of the filamentation pathway. During induction of filamentation, KSS1 activates the transcription factor STE12 resulting in its binding to and activation of filamentation specific genes. Non-activated KSS1 has a kinase-independent repressive effect on STE12 transcriptional activity, that is mediated by direct binding to STE12 and depends on the presence of DIG1 and DIG2, and that is required for the suppression of filamentation under normal growth conditions. SSN3/SRB10 contributes further to the suppression of filamentation under these conditions by reducing STE12 stability independent of KSS1. FUS3 can partially compensate for the lack of KSS1 but filamentation becomes constitutively induced at a low level in the absence of any signal. KSS1 phosphorylates STE7, STE5, FAR1, DIG1, DIG2, STE12, and SST2. - UniProt

Regulation
Tyrosine-protein phosphatase 2 inhibits (-) Dephosphorylated mitogen-activated protein kinase KSS1
Tyrosine-protein phosphatase 3 activates (+) Dephosphorylated mitogen-activated protein kinase KSS1
Tyrosine-protein phosphatase MSG5 inhibits (-) Dephosphorylated mitogen-activated protein kinase KSS1
Tyrosine-protein phosphatase 3 inhibits (-) Dephosphorylated mitogen-activated protein kinase KSS1